L-2-amino-hexano-6-lactam racemase
KEGG reaction R04736

## Equation
L-Lysine 1,6-lactam <=> D-2-Aminohexano-6-lactam

## Compounds
  L-Lysine 1,6-lactam (C02837, C6H12N2O)
  D-2-Aminohexano-6-lactam (C05328, C6H12N2O)

## Substrate-product pairs
  L-Lysine 1,6-lactam / D-2-Aminohexano-6-lactam (RC01718)

## Enzymes
  2-aminohexano-6-lactam racemase (EC 5.1.1.15)

## Cross-references
  RHEA: 14816
